# Alphavirus protease nsP2
KEGG ortholog K25923
Symbol: nsP2
EC: 3.4.22.-

## Pathways
Virion - Flavivirus and Alphavirus (map03264)

## Functional classification
KEGG Orthology (KO) > Brite Hierarchies > Protein families: metabolism > Peptidases and inhibitors
KEGG Orthology (KO) > Brite Hierarchies > Viral protein families > Viral proteins
Peptidases and inhibitors > Cysteine peptidases > Family C9
Viral proteins > +ssRNA viruses > Alphavirus

## References
Strauss EG et al. Complete nucleotide sequence of the genomic RNA of Sindbis virus. Virology 133:92-110 (1984) PMID:6322438
Strauss JH and Strauss EG. The alphaviruses: gene expression, replication, and evolution. Microbiol Rev 58:491-562 (1994) PMID:7968923
